Signaling cascades initiated via TLR2- and TLR4-dependent activation
Toll-Like Receptors in Central Nervous System Glial Inflammation and Homeostasis. Tammy Kielian. J Neurosci Res. ;83(5):711-730. PMC2440498, F1

Signaling cascades initiated via TLR2- and TLR4-dependent activation. Engagement of TLR2 on the cell surface as a heterodimer with either TLR1 or TLR6 leads to the recruitment of the adaptor protein MyD88 and interaction with TIR-domain-containing adaptor protein (TIRAP) via death-domain interactions. Subsequently, IL-1-receptor-associated kinase (IRAK) and tumor necrosis factor-associated factor 6 (TRAF6) are recruited, leading to the phosphorylation and degradation of inhibitory-κB (IκB), allowing the nuclear translocation of NF-κB and subsequent induction of target genes such as tumor necrosis factor-α (TNF-α) and monocyte chemoattractant protein-1 (MCP-1/CCL2). The adaptor molecule MD-2 is involved in TLR4-mediated activation, which can lead to the recruitment of either of two adaptor proteins: the MyD88-dependent pathway occurs as described for TLR2; however, an alternative pathway has recently been identified. Upon TLR4 activation, the adaptor protein TRIF-related adaptor molecule (TRAM) can be activated, which associates with TIR-domain-containing adaptor-inducing IFN-β (TRIF). This complex activates IKKε and interacts with TBK-1 to induce translocation of the IFN-inducible transcription factor interferon response factor-3 (IRF-3) to the nucleus, where it transcriptionally activates IFN-inducible genes, such as IFN-β and IFN-inducible protein of 10 kDa (IP-10). Figure adapted from Microbes and Infection, Vol. 6, , with permission from Elsevier.

Candidate Homo sapiens genes, from OCR of the figure and alias matching: TLR1, TLR2, TLR4, TLR6, MYD88, TIRAP, TBK1, TRAF6, IRF3
